Pathway figure: Heme synthesis pathway in yeast
Paper: “Labile” heme critically regulates mitochondrial biogenesis through the transcriptional co-activator Hap4p in Saccharomyces cerevisiae. Cyrielle L. Bouchez, et al. J Biol Chem. 2020 Apr 10;295(15):5095-5109. PMC7152774, S1

Caption: Overview of the heme synthesis pathway in yeast. Heme is synthesized from glycine and succinyl-CoA in a pathway initiated (Hem1, 5-aminolevulinic acid synthase) and terminated inside mitochondria (Hem14, protoporphyrinogen oxidase; Hem15, ferrochelatase) with a number of intermediary reactions taking place in the cytosol (Hem2, ALA dehydratase; Hem3, porphobilinogen deaminase; Hem4, uroporphyrinogen III synthase; Hem12, uroporphyrinogen III decarboxylase; Hem13, coproporphyrinogen III oxidase). Heme can then be complexed in mitochondrial or cytosolic hemoproteins or act in signaling pathways. Deuteroporphyrin IX is an analogue of protoporphyrin IX that is much more soluble and stable and can be converted to deuteroheme (an analogue of heme) by the ferrochelatase enzyme but cannot be incorporated into hemoproteins.
